Enzyme: Jak2
Organism: Mus musculus
Source: iPTMnet
Note: the organism is that of the substrates

Substrates (phosphorylation sites) (3):
- Jak2 (Janus kinase 2): Y1007 (UniProt); Y1008 (UniProt); Y119 (UniProt); Y868 (UniProt); Y966 (UniProt); Y972 (UniProt); PMID 9473212, 20304997, 17024180
- Raf1 (Raf1 proto-oncogene, serine/threonine kinase): Y340 (SIGNOR); Y341 (SIGNOR); PMID 8876196
- Gtf2i (general transcription factor II I): Y248 (SIGNOR); PMID 11313464
